1-(4-ethylphenyl-)-N-((2-methoxyphenyl)methyl) propane-2-amine
Rattus norvegicus, Comparative Toxicogenomics Database, MeSH C000626967

Effects on cell and tissue processes:
- 1-(4-ethylphenyl-)-N-((2-methoxyphenyl)methyl) propane-2-amine affects excitatory chemical synaptic transmission, in Cerebral Cortex, Neurons, Cells, Cultured (PMID 36738894)
- N-(2-(4-(2-methoxyphenyl)-1-piperazinyl)ethyl)-N-(2-pyridinyl)cyclohexanecarboxamide inhibits the reaction [1-(4-ethylphenyl-)-N-((2-methoxyphenyl)methyl) propane-2-amine affects excitatory chemical synaptic transmission], in Cerebral Cortex, Neurons, Cells, Cultured (PMID 36738894)
